A compound

## Properties
* Formula: C15H24
* Exact mass: 204.1878
* Mol weight: 204.35

## Reactions
* this compound + 2 [Reduced NADPH---hemoprotein reductase] + 2 Oxygen <=> Capsidiol + 2 [Oxidized NADPH---hemoprotein reductase] + 2 H2O (R09573, EC 1.14.14.149, 1.14.13.119)
* trans,trans-Farnesyl diphosphate <=> this compound + Diphosphate (R09574, EC 4.2.3.61)

## Pathways
* Sesquiterpenoid and triterpenoid biosynthesis (map00909)

## Classification
* Lipids > PR  Prenol lipids > PR01 Isoprenoids > PR0103 C15 isoprenoids (sesquiterpenes) > PR010327 Aristolane sesquiterpenoids
* Phytochemical compounds > Terpenoids > Sesquiterpenoids (C15) > Germacrenes

The compound described above: 5-Epiaristolochene
KEGG compound C19708
Also called: (+)-5-Epiaristolochene; 5-epi-Aristolochene; (+)-5-epi-Aristolochene

## Cross-references
* PubChem: 135626176
* LIPIDMAPS: LMPR0103270004
* KNApSAcK: C00029559
